# (2E,6E)-farnesyl-diphosphate diphosphate-lyase (bicyclogermacrene-forming)
KEGG reaction R09900

[Equation]
trans,trans-Farnesyl diphosphate <=> Bicyclogermacrene + Diphosphate

[Compounds]
  Diphosphate (C00013, H4P2O7)
  trans,trans-Farnesyl diphosphate (C00448, C15H28O7P2)
  Bicyclogermacrene (C20175, C15H24)

[Substrate-product pairs]
  trans,trans-Farnesyl diphosphate / Bicyclogermacrene (RC00641)

[Enzymes]
  bicyclogermacrene synthase (EC 4.2.3.100)

[Cross-references]
  RHEA: 32002
